# NMS
Type: protein
Organism: Homo sapiens
Identifier: Q5H8A3
Protein name: Neuromedin-S

Targets:
- NMS up-regulates NMUR1 by binding. PMID 15635449
- NMS up-regulates NMUR2 by binding. PMID 15635449